Source: MetaCyc pathway diagram

Processes:
1. thr => H+ + (2Z)-2-aminobut-2-enoate + H2O
2. (2Z)-2-aminobut-2-enoate => 2-iminobutanoate
3. 2-iminobutanoate + H2O + H+ => ammonium + 2-oxobutanoate
   catalysed by: RidA
4. H+ + pyruvate + 2-oxobutanoate => (S)-2-aceto-2-hydroxybutanoate + CO2
   catalysed by: acetohydroxy-acid synthase (IlvB, IlvN); AHAS (IlvM, IlvG) (needs or is activated by thiamine diphosphate, FAD) (inhibited by val, leu); acetolactate synthase / acetohydroxybutanoate synthase (IlvI, IlvH) (needs or is activated by thiamine diphosphate, Mg2+, FAD) (inhibited by val, leu); AHAS (IlvH, IlvB); AHASI (IlvN, IlvB) (needs or is activated by thiamine diphosphate, Mg2+, FAD) (inhibited by val)
5. (S)-2-aceto-2-hydroxybutanoate + NADPH + H+ => (R)-2,3-dihydroxy-3-methylpentanoate + NADP+
   catalysed by: IlvC
6. (R)-2,3-dihydroxy-3-methylpentanoate => H2O + (S)-3-methyl-2-oxopentanoate
   catalysed by: IlvD (needs or is activated by Mn2+, an iron-sulfur cluster, Ni2+, Co2+, Mg2+, Fe2+) (inhibited by O2, Cu2+, hydrogen cyanide); dihydroxy-acid dehydratase; IlvD (needs or is activated by a [4Fe-4S] iron-sulfur cluster) (inhibited by p-chloromercuribenzoate, NaF); IlvD
7. (S)-3-methyl-2-oxopentanoate + glu <=> ile + 2-oxoglutarate
   catalysed by: IlvE; branched-chain amino acid aminotransferase

The pathway described above is: L-isoleucine biosynthesis I (from threonine)

Identifier: ILEUSYN-PWY
